MNXR184605: ADAR1

Reaction: adenine1408 in 16S rRNA + H(+) + H2O = an inosine34 in [tRNAArg2] + NH4(+)
Mass and charge balanced.
Compounds:
- adenine1408 in 16S rRNA (MNXM14028; metacycM:16S-rRNA-adenine1408), C10H11N5O10P2*2, charge -2, SMILES [*]OP(=O)([O-])OC[C@H]1O[C@@H](N2C=NC3=C(N)N=CN=C32)[C@H](O)[C@@H]1OP(=O)([O-])O[*]
- H(+) (MNXM1; mnx:PROTON), H, charge 1, SMILES [H+]
- H2O (WATER; mnx:WATER), H2O, charge 0, SMILES [H]O[H]
- an inosine34 in [tRNAArg2] (MNXM22220; metacycM:tRNA-Arg-inosine34), C10H10N4O11P2*2, charge -2, SMILES [*]OP(=O)([O-])OC[C@H]1O[C@@H](N2C=NC3=C2N=CNC3=O)[C@H](O)[C@@H]1OP(=O)([O-])O[*]
- NH4(+) (MNXM729302; chebi:28938), H4N, charge 1, SMILES [H][N+]([H])([H])[H]
EC numbers: 3.5.4.33 (tRNA(adenine(34)) deaminase); 3.5.4.34 (tRNA(Ala)(adenine(37)) deaminase); 3.5.4.37 (double-stranded RNA adenine deaminase)

The same reaction in each source database:
- ModelSEED rxn42432 (ADAR1; ADAR2; bADAR1a; double-stranded RNA(adenine) aminohydrolase; hADAR1a): H2O + H+ + 16S-rRNA-adenine1408 = NH3 + tRNA-Arg-inosine34
